Cct2, CTP:phosphocholine cytidylyltransferase 2 (Drosophila melanogaster)
============================================================

Lipid-related gene in the LIPID MAPS Proteome Database (LMP008873). Gene ID 38180. UniProt Q9W0D9.

Synonyms: cct2; CCT2; CG18330; CT1187; Dmel\CG18330
Map Location: 62A5-62A5
GO function: choline-phosphate cytidylyltransferase activity (IDA)
GO process: CDP-choline pathway (IDA)
GO component: cytoplasm (IDA)
Domains: Cytidyltransferase-like domain; Rossmann-like alpha/beta/alpha sandwich fold